4-hydroxypropranolol
Callitrichinae sp., Comparative Toxicogenomics Database, MeSH C001422

Interactions in context:
- CYP2D19 protein results in increased chemical synthesis of 4-hydroxypropranolol (PMID 21184751)
